5-phospho-alpha-D-ribose 1-diphosphate biosynthesis in Burkholderia pseudomallei (strain K96243)

Class: Metabolic intermediate biosynthesis

Sub-pathway: 5-phospho-alpha-D-ribose 1-diphosphate from D-ribose 5-phosphate (route I)
Step 1 of 1: Ribose-phosphate pyrophosphokinase, gene prs (BPSL0521), UniProt Q63XL8, EC 2.7.6.1
  D-ribose 5-phosphate + ATP = 5-phospho-alpha-D-ribose 1-diphosphate + AMP + H(+) [RHEA:15609]
  Cofactors: Mg(2+)
  Location: Cytoplasm
  Evidence for the pathway: by sequence model

Sub-pathway: 5-phospho-alpha-D-ribose 1-diphosphate from D-ribose 5-phosphate (route II)
Step 3 of 3: Ribose 1,5-bisphosphate phosphokinase PhnN, gene phnN (BPSL2860), UniProt Q63R14, EC 2.7.4.23
  alpha-D-ribose 1,5-bisphosphate + ATP = 5-phospho-alpha-D-ribose 1-diphosphate + ADP [RHEA:20109]
  Evidence for the pathway: by sequence model
